Pathway figure: Secretion of the siderophore rhizoferrin is regulated by the cAMP-PKA pathway and is involved in the virulence of Mucor lusitanicus
Paper: Secretion of the siderophore rhizoferrin is regulated by the cAMP-PKA pathway and is involved in the virulence of Mucor lusitanicus. Viridiana Alejandre-Castañeda, et al. Sci Rep. 2022;12:10649. PMC9226013, F9
Automatic matches of the figure's words to Homo sapiens gene names (unchecked): YAP1

Caption: Proposed model for the regulation of rhizoferrin levels via the cAMP-PKA pathway in M. lusitanicus. Presence of organic nitrogen (peptone) or high levels of glucose possibly stimulated the enzymatic activity of adenylyl cyclase (Cyr1) and inhibited phosphodiesterase (Pde2), eventually inducing the generation of high levels of cAMP, which binds to PkaR1 (regulatory subunit 1) of PKA (protein kinase A), thereby activating catalytic PKA (PkaC unknown). This stimulates fermentative metabolism and decreases oxidative metabolism, which negatively regulates reactive oxygen species (ROS) production and decreases the mRNA levels of Rfs, probably via the transcriptional regulation of SreA and Yap1. Lower oxidative metabolism correlates with the downregulation of citrate synthase 1 (cit1) and ornithine decarboxylase (spe1), which synthetize Rfs substrates. This leads to lower levels of rhizoferrin accumulation in the cell exterior, correlating with decreased virulence. In the same context, excess Fe2+ led to the transcriptional downregulation of rfs, which correlated with lower virulence. Rhizoferrin chelates extracellular iron and transports it to the intracellular space; intracellular rhizoferrin could store iron and help avoid free iron toxicity. Meanwhile, decreased cAMP, low levels of glucose, presence of oxidative stressors, such as H2O2, or stimulation of the activity of Pde2 produced the contrary effect, inducing oxidative metabolism and increasing rhizoferrin production, which correlates with increased virulence of M. lusitanicus.
